si:ch211-195h23.3 (ZFIN:ZDB-GENE-070912-174)
Organism: Danio rerio
Type: Gene Ontology causal activity model

Annotated activities:
- si:ch211-195h23.3 acts causally upstream of or within negative regulation of DNA-templated transcription [PMID 19699229]
Other statements:
- si:ch211-195h23.3 (located in nucleus) [PMID 19699229]